Relations of Homo sapiens ITLN2 in Comparative Toxicogenomics Database, through Pathway Commons
Pathway Commons computed the links between genes from records about chemicals. Many just mean that two genes share a chemical or a treatment in the cited papers.

ITLN2 is affected by Arsenic [PMID 28793237]; CGP 52608 [PMID 28238834]; aflatoxin B1 [PMID 27153756]; benzo[a]pyrene [PMID 27901495]; butanal [PMID 26079696]; paracetamol [PMID 26690555]; propanal [PMID 26079696]; silicon dioxide [PMID 23806026, 25895662]; triclosan [PMID 30510588].
ITLN2 is in a complex with RORA.